Pathway figure: MiRNAs regulate tumor characteristics including apoptosis, invasion, EMT, and metastasis by regulating the UPR
Paper: Interplay between endoplasmic reticulum stress and non-coding RNAs in cancer. Tianming Zhao, et al. J Hematol Oncol. 2020;13:163. PMC7709275, F3
Text mining of the figure suggests these Homo sapiens genes: HMGB1, TUSC3, MIR224, ATF6, EIF2A, JUN, ATF4, ZEB1, SNAI1, MIR657, LAMP3, GDF15, ERLIN2

Caption: MiRNAs regulate tumor characteristics including apoptosis, invasion, EMT, and metastasis by regulating the UPR. a MiR-657 mimics can attenuate the CHOP expression to reverse apoptosis. Anticancer compounds downregulate the expression of miR-211 in U937 and U266 cells. The downregulated miR-211 is associated with CHOP and triggers tumor cell apoptosis. MiR-34c overexpression significantly increased the levels of eIF2α and IRE1α by directly targeting the 3ʹUTR of HMGB1 and inhibiting HMGB1 translation, promoting apoptosis. The expression of miR-216b directly targets c-JUN and inhibition of c-JUN sensitizes cells to apoptosis. MiR-451a increases apoptosis by suppressing BAP31 to induce ER stress. MiR-233 downregulates the heat shock protein 70 (Hsp70) protein levels and downstream JNK/JUN signaling pathways, thereby enhancing apoptosis. JUN can bind to the promoter region of miR-223 to promote its transcription, forming a feedback loop. b Some chemotherapy drugs activate the PERK pathway by upregulating the expression levels of SNAI1 and ZEB1. LAMP3 is regulated by activation of the PERK/eIF2a/ATF4 arm of the UPR to promote lymph node metastasis. CHOP induced by PERK- eIF2α can bind to GDF15 and activate its transcription, regulating EMT and metastasis. MiR-410 directly targets ERLIN2 to up-regulate UPR components to inhibit the migration, invasion, and EMT of breast cancer cells. MiR-224/-520c-dependent TUSC3 deletion enhances NSCLC metastasis via increased ATF6α activity
